MNXR139623: R08591

Reaction: dTDP 1-ester with (6S)-5,6-dihydro-4-hydroxy-6-methyl-5-oxo-2H-pyran = dTDP-3,4-dioxo-2,6-dideoxy-L-glucose
Mass and charge balanced.
Compounds:
- dTDP 1-ester with (6S)-5,6-dihydro-4-hydroxy-6-methyl-5-oxo-2H-pyran (MNXM5141; chebi:29716), C16H22N2O14P2, charge 0, SMILES CC1=CN([C@H]2C[C@H](O)[C@@H](COP(=O)(O)OP(=O)(O)O[C@@H]3C=C(O)C(=O)[C@H](C)O3)O2)C(=O)NC1=O
- dTDP-3,4-dioxo-2,6-dideoxy-L-glucose (MNXM722971; chebi:80943), C16H22N2O14P2, charge 0, SMILES CC1=CN([C@H]2C[C@H](O)[C@@H](COP(=O)(O)OP(=O)(O)O[C@@H]3CC(=O)C(=O)[C@H](C)O3)O2)C(=O)NC1=O

The same reaction in each source database:
- KEGG R08591: dTDP-2,6-dideoxy-L-glycero-hex-2-enos-4-ulose <=> dTDP-3,4-dioxo-2,6-dideoxy-L-glucose
- ModelSEED rxn15756 (R08591): dTDP 1-ester with (6S)-5,6-dihydro-4-hydroxy-6-methyl-5-oxo-2H-pyran = dTDP-3,4-dioxo-2,6-dideoxy-L-glucose
